Glycoprotein N-acetyl-D-glucosaminyl-phospho-D-mannose (cpd02896) in ModelSEED biochemistry

formula C42H70N6O31P, charge -1, mass 1185.0; SMILES CC(=O)N[C@H]1[C@H](O[C@H]2[C@H](O)[C@@H](NC(C)=O)C(NC(=O)C[C@H](NC(C)=O)C(N)=O)O[C@@H]2CO)O[C@H](CO)[C@@H](O[C@@H]2O[C@H](CO)[C@@H](O[C@@H]3O[C@H](COP(=O)([O-])O[C@@H]4O[C@H](CO)[C@@H](O)[C@H](O)[C@H]4NC(C)=O)[C@@H](O)[C@H](O)[C@@H]3O)[C@H](O)[C@@H]2O)[C@@H]1O; InChIKey POASWCXPGBFHES-WIOCAIACSA-M

KEGG C04755; MetaCyc GLYCOPROTEIN-ETCETERA-GLUCOSAMINYL-PHOSP

Consumed in:
- H2O + Glycoprotein N-acetyl-D-glucosaminyl-phospho-D-mannose <=> H+ + N-Acetyl-D-glucosamine + Glycoprotein phospho-D-mannose (rxn03036, EC 3.1.4.45)
- H2O + Glycoprotein N-acetyl-D-glucosaminyl-phospho-D-mannose <=> H+ + N-Acetyl-beta-D-glucosamine + Glycoprotein phospho-D-mannose (rxn15458, EC 3.1.4.45)